Reaction: H2O + Acetyl-CoA + S-(3-Oxobutyl)-CoA <-> Coenzyme A + S-(4-Carboxy-3-hydroxy-isoamyl)-CoA (SABIO-RK)
MetaNetX Reaction: MNXR133944

Gallus gallus: hydroxymethylglutaryl-CoA synthase (EC 2.3.3.10). Source: S-(3-Oxobutyl)coenzyme A. Interactions with acetoacetyl coenzyme A utilizing enzymes (PMID 6120940).
  S-(3-Oxobutyl)-CoA + Acetyl-CoA + H2O => S-(4-Carboxy-3-hydroxy-isoamyl)-CoA + Coenzyme A; tissue liver; rate law Michaelis-Menten; pH 8.2, 30 °C; Km(S-(3-Oxobutyl)-CoA) 1.9e-05 ± 4e-06 M, concentration(S-(3-Oxobutyl)-CoA) 0 to 0.001575 M, concentration(Acetyl-CoA) 0.0002 M, concentration(unknown compound) 0.03 mg/ml
Gallus gallus: hydroxymethylglutaryl-CoA synthase (EC 2.3.3.10), HMGCS1 (P23228). Source: Evidence for the interaction of avian 3-hydroxy-3-methylglutaryl-CoA synthase histidine 264 with acetoacetyl-CoA (PMID 8755743).
  Acetyl-CoA + H2O + S-(3-Oxobutyl)-CoA => Coenzyme A + S-(4-Carboxy-3-hydroxy-isoamyl)-CoA; tissue liver; rate law Ping Pong Bi Bi; recombinant; pH 8, 30 °C; Vmax 8e-07 katal g^-1, concentration(S-(3-Oxobutyl)-CoA) 1e-05 to 0.001 M, concentration(Acetyl-CoA) 0.0002 M, Km(S-(3-Oxobutyl)-CoA) 2.1e-05 M
  H2O + Acetyl-CoA + S-(3-Oxobutyl)-CoA => S-(4-Carboxy-3-hydroxy-isoamyl)-CoA + Coenzyme A; tissue liver